TSPAN15: pathway-derived functional interactions
Reactome functional interaction network. Organism: Homo sapiens.

- TSPAN15 acts on [catalysis] APP.
- TSPAN15 is functionally linked, without direction, to [same complex, shared input] ADAM10.